Type: chemical
Organism: Homo sapiens

Targets:
- [this chemical] down-regulates PLK1 by chemical inhibition. Other

Regulator: N-(4-methoxyphenyl)sulfonyl-N-[2-[2-(1-oxido-4-pyridin-1-iumyl)ethenyl]phenyl]acetamide
Identifier: CHEBI:91440